Curated chemical-gene interactions, Comparative Toxicogenomics Database
Organism: organism not stated

Interactions in context:
- [Heme binds to APP protein] which results in increased oxidation of the compound (PMID 16492752)

Compound: Dihydroxyphenylalanine (MeSH D004295)
